Pathway figure: EA-induced analgesia
Paper: Pain Relief Dependent on IL-17–CD4+ T Cell–β-Endorphin Axis in Rat Model of Brachial Plexus Root Avulsion After Electroacupuncture Therapy. Zihang Xu, et al. Front Neurosci. 2020;14:596780. PMC7901907, FIGURE 7
Candidate Homo sapiens genes, from OCR of the figure and alias matching: IL17A, NFKB1, NFKB2, REL, RELA, RELB

Caption: Mechanism of EA-induced analgesia. A rat BPRA model was established, and EA treatment was applied to the model rat 1 week after surgery for 2 months. The infiltration of CD4+ T cells was increased after EA stimulation, which subsequently promoted the release of IL-17 probably by inhibiting MDSCs. Then, IL-17 in turn promoted the secretion of β-endorphin via activating the NF-κB signaling pathway in CD4+ T cells. In summary, IL-17–CD4+ T cell–β-endorphin axis played a vital role in EA-induced analgesia of BPRA rats.
